USF1: innate immunity interactions
Curated in InnateDB. Organism: Homo sapiens.

USF1 physically associates with PLA2G4C promoter (physical association; PLA2G4C DNA). chromatin immunoprecipitation assay, bronchial epithelial cell line, PMID 22082005